# hsa-miR-4668-5p

Organism: Homo sapiens
Source: miRTarBase
Content: experimentally tested microRNA to target interactions; genes are those of the organism named

Repressed targets with strong evidence (1):
- TENT5C (terminal nucleotidyltransferase 5C): Luciferase reporter assay, qRT-PCR (site UGCUUUUUUUUUUUUUUUUCUCC); PMID 37035757

Weak evidence from HITS-CLIP, PMID 19536157 (15):
AVL9, CBY3, GEN1, KRTAP6-1, MPEG1, PARVB, RASL11A, RPL24, SESTD1, SPATS2, TENT4B, TMED10, USF3, WTIP, ZNF460

Weak evidence from HITS-CLIP, PMID 22927820 (2):
MC2R, SEPTIN6

Weak evidence from HITS-CLIP, PMID 23313552 (8):
LYZ, OCRL, TUFT1, KHSRP, CD46, CYB561, KDELR1, TGFBR1

Weak evidence from HITS-CLIP, PMID 23706177 (2):
TAF1D CPM

Weak evidence from HITS-CLIP, PMID 23824327 (122):
ABCC9, ACAP2, ACER2, ACTR10, ALYREF, AP1M1, AR, ATAT1, B3GNT7, CCDC117, CCNF, CFAP65, CISD1, CLSPN, CNN3, CNOT6L, CPT1B, CRISPLD2, CWF19L1, DLG4, DNTTIP2, DR1, DRAM2, DYRK4, EDIL3,
EEF1AKMT2, FAM117B, FBN2, FECH, FGF12, FICD, GBP6, GJD3, GK5, HAPLN1, HECTD1, HS3ST5, IGSF11, INTS7, ITGA3, ITGB8, KCNE4, KCNK6, KCTD11, LACC1, LIMD1, LIX1, MAT2A, MAX, MCOLN3,
MEF2C, METTL1, MIX23, MMS22L, MTX3, NAA15, NAV2, NRIP2, OGFOD1, ORAI1, PAQR7, PARD6B, PCNT, PDGFRA, PHACTR2, PLXNA3, PMPCA, POLR2D, PPM1K, PRDM2, PRIM1, PRR3, PSMD11, RAB30, RAP2B,
RASGEF1B, RFX3, RMDN1, SALL3, SDC1, SEC63, SEH1L, SH3BP2, SIN3A, SLC19A1, SLC30A4, SLC35H1, SLC44A1, SNRPD1, SOD2, SP4, SPIC, SRFBP1, STK17B, STMP1, STRIP2, TAPBP, TFDP3, TM4SF20, TM4SF5,
TMEM220, TNPO1, TP73, TRAPPC8, TRIM14, TRPM6, TSC1, UNC45B, USP6NL, VCF1, WIPF2, XRCC2, XTBD1, ZBTB10, ZBTB3, ZMYM1, ZMYM6, ZNF568, ZNF581, ZNF619, ZNF713, ZYG11B

Weak evidence from HITS-CLIP, PMID 27418678 (10):
- LDB1 (LIM domain binding 1)
- POFUT4 (protein O-fucosyltransferase 4)
- SIRAL2 (SIR2 antiphage like 2)
- ZNF284 (zinc finger protein 284)
- ZNF730 (zinc finger protein 730)
- MATCAP1 (microtubule associated tyrosine carboxypeptidase 1)
- PPARGC1A (PPARG coactivator 1 alpha)
- DENND10 (DENN domain containing 10)
- BCL10 (BCL10 immune signaling adaptor)
- SET (SET nuclear proto-oncogene)

Weak evidence from PAR-CLIP, HITS-CLIP, PMID 21572407 (2):
CRCP WNK3

Weak evidence from PAR-CLIP, PMID 20371350 (34):
- MYO1C (myosin IC)
- LMAN2 (lectin, mannose binding 2)
- USP15 (ubiquitin specific peptidase 15)
- UBE3C (ubiquitin protein ligase E3C)
- SP1 (Sp1 transcription factor)
- ENSA (endosulfine alpha)
- RRP7A (ribosomal RNA processing 7 homolog A)
- KCNB1 (potassium voltage-gated channel subfamily B member 1)
- UBE2H (ubiquitin conjugating enzyme E2 H)
- MOCS3 (molybdenum cofactor synthesis 3)
- SCD (stearoyl-CoA desaturase)
- MKNK2 (MAPK interacting serine/threonine kinase 2)
- VIM (vimentin)
- NACC2 (NACC family member 2)
- ZNF746 (zinc finger protein 746)
- MORF4L1 (mortality factor 4 like 1)
- VPS50 (VPS50 subunit of EARP/GARPII complex)
- RAB6A (RAB6A, member RAS oncogene family)
- PDPK1 (3-phosphoinositide dependent protein kinase 1)
- USP45 (ubiquitin specific peptidase 45)
- REST (RE1 silencing transcription factor)
- SLC35E2A (solute carrier family 35 member E2A (pseudogene))
- ZNF229 (zinc finger protein 229)
- RAD54L2 (RAD54 like 2)
- FCHSD2 (FCH and double SH3 domains 2)
- LRRC8B (leucine rich repeat containing 8 VRAC subunit B)
- TMEM167A (transmembrane protein 167A)
- SINHCAF (SIN3-HDAC complex associated factor)
- FGF2 (fibroblast growth factor 2)
- SLC24A4 (solute carrier family 24 member 4)
- RBM12B (RNA binding motif protein 12B)
- TRIM21 (tripartite motif containing 21)
- NFYA (nuclear transcription factor Y subunit alpha)
- PTP4A1 (protein tyrosine phosphatase 4A1)

Weak evidence from PAR-CLIP, PMID 21572407 (23):
- AKAP11 (A-kinase anchoring protein 11)
- CNNM4 (cyclin and CBS domain divalent metal cation transport mediator 4)
- EIF4A3 (eukaryotic translation initiation factor 4A3)
- ETV3 (ETS variant transcription factor 3)
- EXT1 (exostosin glycosyltransferase 1)
- FYRD1 (FYRN and FYRC domains INO80 complex interactor 1)
- GNPTAB (N-acetylglucosamine-1-phosphate transferase subunits alpha and beta)
- HMGN2 (high mobility group nucleosomal binding domain 2)
- INTU (inturned planar cell polarity protein)
- LCOR (ligand dependent nuclear receptor corepressor)
- LRIF1 (ligand dependent nuclear receptor interacting factor 1)
- MAZ (MYC associated zinc finger protein)
- METTL8 (methyltransferase 8, tRNA N3-cytidine)
- MYC (MYC proto-oncogene, bHLH transcription factor)
- PEX7 (peroxisomal biogenesis factor 7)
- PPIL1 (peptidylprolyl isomerase like 1)
- PPP1CB (protein phosphatase 1 catalytic subunit beta)
- RFTN2 (raftlin family member 2)
- SOX6 (SRY-box transcription factor 6)
- VANGL2 (VANGL planar cell polarity protein 2)
- XKR4 (XK related 4)
- ZFP91 (ZFP91 zinc finger protein, atypical E3 ubiquitin ligase)
- ZNF608 (zinc finger protein 608)

Weak evidence from PAR-CLIP, PMID 22012620 (26):
- ANP32E (acidic nuclear phosphoprotein 32 family member E)
- C17orf75 (chromosome 17 open reading frame 75)
- DPP8 (dipeptidyl peptidase 8)
- FAM174B (family with sequence similarity 174 member B)
- FRK (fyn related Src family tyrosine kinase)
- G6PC1 (glucose-6-phosphatase catalytic subunit 1)
- HCCS (holocytochrome c synthase)
- HOXA13 (homeobox A13)
- LDHD (lactate dehydrogenase D)
- MELK (maternal embryonic leucine zipper kinase)
- MTARC1 (mitochondrial amidoxime reducing component 1)
- NXT2 (nuclear transport factor 2 like export factor 2)
- PPIA (peptidylprolyl isomerase A)
- QSER1 (glutamine and serine rich 1)
- RIMOC1 (RAB7A interacting MON1-CCZ1 complex subunit 1)
- RTTN (rotatin)
- SEL1L (SEL1L adaptor subunit of SYVN1 ubiquitin ligase)
- SIAH3 (siah E3 ubiquitin protein ligase family member 3)
- SNX33 (sorting nexin 33)
- SREBF1 (sterol regulatory element binding transcription factor 1)
- TNFRSF13C (TNF receptor superfamily member 13C)
- TRPS1 (transcriptional repressor GATA binding 1)
- TTLL5 (tubulin tyrosine ligase like 5)
- VEGFC (vascular endothelial growth factor C)
- VSTM5 (V-set and transmembrane domain containing 5)
- WEE1 (WEE1 G2 checkpoint kinase)

Weak evidence from PAR-CLIP, PMID 22100165 (24):
ADH5, AK4, BLTP3B, CDR2L, CNKSR3, DLC1, DPP6, DUSP4, GSTCD, HAVCR1, KMT2A, LMAN1, MED30, NCEH1, PDHA1, PHKG2, RAD51B, RCC2, RORA, SH3BP5L, SHOX2, SMIM19, TSTD2, ZNF236

Weak evidence from PAR-CLIP, PMID 22291592 (4):
- NF2 (NF2, moesin-ezrin-radixin like (MERLIN) tumor suppressor)
- NPM3 (nucleophosmin/nucleoplasmin 3)
- SLC25A21 (solute carrier family 25 member 21)
- TMEM164 (transmembrane protein 164)

Weak evidence from PAR-CLIP, PMID 23446348 (20):
- ARIH1 (ariadne RBR E3 ubiquitin protein ligase 1)
- AXIN2 (axin 2)
- CENPA (centromere protein A)
- CYP4F11 (cytochrome P450 family 4 subfamily F member 11)
- INCENP (inner centromere protein)
- ITM2C (integral membrane protein 2C)
- MCRIP2 (MAPK regulated corepressor interacting protein 2)
- PHF12 (PHD finger protein 12)
- RABGAP1 (RAB GTPase activating protein 1)
- SMAD4 (SMAD family member 4)
- SRPX2 (sushi repeat containing protein X-linked 2)
- STMN1 (stathmin 1)
- TOR1AIP2 (torsin 1A interacting protein 2)
- TUSC1 (tumor suppressor candidate 1)
- UCP1 (uncoupling protein 1)
- UNG (uracil DNA glycosylase)
- WASF3 (WASP family member 3)
- ZNF132 (zinc finger protein 132)
- ZNF354B (zinc finger protein 354B)
- ZNF579 (zinc finger protein 579)

Weak evidence from PAR-CLIP, PMID 23592263 (62):
ACADSB, AP1S1, AP3M2, ARL5B, B4GALT1, BAZ2A, BSCL2, CACNA2D2, CCND2, CDC5L, CDCA3, CDKN1A, DLG5, DPM2, E2F2, E2F3, EFNA1, EPB41L4B, EPN1, FARSA, GABARAP, GNG3, GTPBP2, HDLBP, IGF1R,
IPPK, KLHL12, KLHL28, KNSTRN, LATS2, LYN, MORF4L2, MRI1, NCBP3, NEGR1, OGT, PAFAH1B2, PDE4D, PDRG1, PIGS, PKM, PNRC1, RAP1GDS1, RBM28, RGMB, SFT2D2, SH3RF1, SHOC2, SLC25A36, SLC7A5,
SPART, TAB2, TAF12, TBC1D2B, TBL1XR1, TET3, TGIF1, TMBIM6, TNRC6A, UBE4B, UBXN7, VPS35

Weak evidence from PAR-CLIP, PMID 24398324 (4):
EPHB4, RNF44, SVOP, TERB2

Weak evidence from PAR-CLIP, PMID 26701625 (18):
AGTRAP ARGLU1 ATPAF1 CFL1 CHD3 CLDN4 ELL GAN GPR183 GPR61 HDGF HMGB1 LMNB2 MAOB MLF2 PIP4K2C SLC25A6 STK4

Weak evidence from PAR-CLIP, PMID 27292025 (26):
AP5S1, CALM1, CARD8, DCLK2, FEM1A, FHL2, FLCN, FOXA1, GPR37L1, GRK2, HACD2, KLHL18, KRTAP5-4, MDM4, NEK2, PCBD1, PDF, POU4F1, PXMP4, SLC24A3, TACO1, TAF13, TMEM65, USF1, USP2,
ZNF557
